Thyroid hormone signaling pathway
Signed signalling graph, receptors to effectors. Organism: Homo sapiens.
Genes (85): ACTB, ACTG1, AKT1, AKT2, AKT3, ATP1A1, ATP1A2, ATP1A3, ATP1A4, ATP1B1, ATP1B2, ATP1B3, ATP1B4, ATP2A2, BAD, BMP4, CASP9, CCND1, CTNNB1, ESR1, FOXO1, FXYD2, GATA4, GSK3B, HIF1A, HRAS, ITGAV, ITGB3, KRAS, MAP2K1, MAP2K2, MAPK1, MAPK3, MDM2, MTOR, MYC, MYH6, NOTCH1, NOTCH2, NOTCH3, NOTCH4, NRAS, PDPK1, PFKFB2, PFKP, PIK3CA, PIK3CB, PIK3CD, PIK3CG, PIK3R1, PIK3R2, PIK3R3, PIK3R5, PLCB1, PLCB2, PLCB3, PLCB4, PLCD1, PLCD3, PLCD4, PLCE1, PLCG1, PLCG2, PLCZ1, PLN, PRKACA, PRKACB, PRKACG, PRKCA, PRKCB, PRKCG, RAF1, RCAN1, RCAN2, RHEB, SLC2A1, SLC9A1, SRC, STAT1, TBC1D4, THRA, THRB, TP53, TSC2, WNT4

THRB activates (+) CTNNB1; CCND1; MYC; GATA4; RCAN1; HIF1A; MYH6; ATP2A2; PLN; WNT4
HIF1A activates (+) Transcription regulation
GATA4 activates (+) Transcription regulation
MYC activates (+) Transcription regulation
CCND1 activates (+) Transcription regulation
THRA activates (+) CTNNB1; NOTCH1; BMP4; MYH6; ATP2A2; PLN; WNT4
WNT4 activates (+) Wnt signaling pathway
ATP2A2 activates (+) Ion transport
BMP4 activates (+) Differentiation
NOTCH1 (any of NOTCH1, NOTCH2, NOTCH3, NOTCH4) activates (+) Notch signaling pathway
CTNNB1 activates (+) Transcription regulation
3,3',5-triiodo-L-thyronine activates (+) ITGB3 ITGAV
L-thyroxine activates (+) ITGB3 ITGAV
ITGB3 ITGAV activates (+) PLCD3; HRAS
HRAS (any of HRAS, KRAS, NRAS) activates (+) RAF1
RAF1 activates (+) MAP2K1
PLCD3 (any of PLCD3, PLCB1, PLCE1, PLCB2, PLCB3, PLCB4, PLCD1, PLCG1, PLCG2, PLCD4, PLCZ1) activates (+) diglyceride; 1D-myo-inositol 1,4,5-trisphosphate
1D-myo-inositol 1,4,5-trisphosphate activates (+) calcium atom
calcium atom activates (+) PRKCA
diglyceride activates (+) PRKCA
PRKCA (any of PRKCA, PRKCB, PRKCG) activates (+) MAPK1; SLC9A1
SLC9A1 activates (+) Sodium transport
THRB 3,3',5-triiodo-L-thyronine activates (+) PIK3R5
3',5'-cyclic AMP activates (+) PRKACA
PRKACA (any of PRKACA, PRKACB, PRKACG) activates (+) MAP2K1
MAP2K1 (any of MAP2K1, MAP2K2) activates (+) MAPK1
MAPK1 (any of MAPK1, MAPK3) activates (+) STAT1; THRB; TP53; ESR1; ATP1B4
ESR1 activates (+) Transcription regulation
TP53 activates (+) Transcription regulation
THRB activates (+) Transcription regulation
STAT1 activates (+) Transcription regulation
THRA L-thyroxine activates (+) ACTB
PDPK1 activates (+) AKT3
ITGB3 ITGAV activates (+) SRC
SRC activates (+) PIK3R5
PIK3R5 (any of PIK3R5, PIK3CA, PIK3CB, PIK3CD, PIK3CG, PIK3R1, PIK3R2, PIK3R3) activates (+) THRA 3,3',5-triiodo-L-thyronine; 1-phosphatidyl-1D-myo-inositol 3,4,5-trisphosphate; RCAN2; HIF1A; ATP1B4
ATP1B4 (any of ATP1B4, ATP1A1, ATP1A2, ATP1A3, ATP1A4, ATP1B1, ATP1B2, ATP1B3, FXYD2) activates (+) Ion transport / Sodium/potassium transport
HIF1A activates (+) SLC2A1; PFKP
PFKP activates (+) Glycolysis
SLC2A1 activates (+) Sugar transport
1-phosphatidyl-1D-myo-inositol 3,4,5-trisphosphate activates (+) AKT3
AKT3 (any of AKT3, AKT1, AKT2) activates (+) TBC1D4; PFKFB2; MDM2
AKT3 (any of AKT3, AKT1, AKT2) inhibits (-) GSK3B; TSC2; BAD; FOXO1; CASP9
CASP9 activates (+) Apoptosis
FOXO1 activates (+) Transcription regulation
BAD activates (+) Apoptosis
TSC2 inhibits (-) RHEB
RHEB activates (+) MTOR
GSK3B inhibits (-) CTNNB1
MDM2 inhibits (-) TP53
THRA 3,3',5-triiodo-L-thyronine activates (+) Transcription regulation